Organism: Homo sapiens
Source: ICELLNET, family

Members (45):
1. ADGRA2, EGFR, FZD1, FZD10, FZD2, FZD3, FZD4, FZD5, FZD6, FZD7, FZD8, FZD9, KREMEN1, LGR4, LGR5, LGR6, LRP4, LRP5, LRP6, NAP1L1, RECK, ROR1, ROR2, RSPO1, RSPO2, RSPO3, RSPO4, SOST, WIF1, WNT1, WNT10A, WNT10B, WNT2, WNT2B, WNT3, WNT3A, WNT4, WNT5A, WNT5B, WNT7A, WNT7B, WNT8A, WNT8B, WNT9A, WNT9B

Category: Wnt pathway